Possible Homo sapiens genes, matched automatically to the figure's text: ACY1, DES, NME2

Caption: Pikromycin and methymycin biosynthetic pathway in Streptomyces venezuelae ATCC 15439.
Paper: Polyketide Intermediate Mimics as Probes for Revealing Cryptic Stereochemistry of Ketoreductase Domains. Yang Li, et al. ACS Chem Biol. 2014 Dec 19;9(12):2914-2922. PMC4273979, F1
Pathway figure: Pikromycin and methymycin biosynthetic pathway in Streptomyces venezuelae ATCC 15439
